Organism: Escherichia coli (strain SMS-3-5 / SECEC)

Sub-pathway: glycine from L-threonine
Step 1 of 2: L-threonine 3-dehydrogenase, gene tdh (EcSMS35_3953), UniProt B1LK55, EC 1.1.1.103
  L-threonine + NAD(+) = (2S)-2-amino-3-oxobutanoate + NADH + H(+) [RHEA:13161]
  Cofactors: Zn(2+)
  Location: Cytoplasm
  Function: Catalyzes the NAD(+)-dependent oxidation of L-threonine to 2-amino-3-ketobutyrate.
  Evidence for the pathway: by sequence model

Pathway: L-threonine degradation via oxydo-reductase pathway (amino-acid degradation) in Escherichia coli (strain SMS-3-5 / SECEC).
